Organism: Escherichia coli K-12
Assembly: Heterotetramer

Components:
zinc(2+) (CHEBI:29105), 2 copies
moeB (Molybdopterin-synthase adenylyltransferase, UniProt P12282), 2 copies
moaD (Molybdopterin synthase sulfur carrier subunit, UniProt P30748), 2 copies

EC: 2.7.7.80
Rhea reactions: RHEA:43616
PDB structures: 1JWA, 1jw9, 1jwb
Evidence: physical interaction evidence used in manual assertion (ECO:0000353); intact:EBI-1032450
References: PMID 11713534, PMID 17223713

Complex: Molybdopterin-synthase adenylyltransferase complex
Complex Portal accession: CPX-1968
Also called: MSA complex; 2xmoeB:2xmoaD

Involved in molybdopterin cofactor (Moco) biosynthesis under anaerobic conditions. MoeB catalyses the adenylation of MoaD by ATP, activating the C terminus of the MoaD subunit of molybdopterin synthase (CPX-1970) to form MoaD-adenylate, which is subsequently converted to a thiocarboxylate for the generation of the dithiolene group of molybdopterin. . Receives a sulfur moiety from iscS (P0a6b7).

Properties: Tetramer consisting of a moeB dimer each of which is attached to a MoaD molecule. The two moaD molecular do not interact directly. ATP binds to the MoeB-MoaD interface. moaD has a ubiquitin-like fold and contains a highly conserved C-terminal Gly-Gly motif, which in its active form contains a transferrable sulfur in the form of a thiocarboxylate group.

Gene Ontology: molybdopterin cofactor (Moco) biosynthesis adenylyltransferase complex (GO:1990133); molybdopterin-synthase adenylyltransferase activity (GO:0061605); Mo-molybdopterin cofactor biosynthetic process (GO:0006777); ATP binding (GO:0005524)